Enzyme: Deleted entry
EC 2.3.1.119
Class: Transferases > Acyltransferases > Transferring groups other than aminoacyl groups

## Comment
Deleted entry: icosanoyl-CoA synthase. Now covered by EC 2.3.1.199, very-long-chain 3-oxoacyl-CoA synthase, EC 1.1.1.330, very-long-chain 3-oxoacyl-CoA reductase, EC 4.2.1.134, very-long-chain (3R)-3-hydroxyacyl-CoA dehydratase, and EC 1.3.1.93, very-long-chain enoyl-CoA reductase.

## History
EC 2.3.1.119 created 1990, deleted 2015
